Organism: Homo sapiens
Assembly: Heterotetramer

Components:
- RBX1 (E3 ubiquitin-protein ligase RBX1, UniProt P62877), 1 copy
- SKP1 (S-phase kinase-associated protein 1, UniProt P63208), 1 copy
- CUL1 (Cullin-1, UniProt Q13616), 1 copy
- FBXO30 (F-box only protein 30, UniProt Q8TB52), 1 copy

EC: 2.3.2.32
PDB structures: 1LDJ
Evidence: biological system reconstruction evidence based on inference from background scientific knowledge used in manual assertion (ECO:0005547)
References: PMID 34445249, PMID 15520277, PMID 36799168

Complex: SCF E3 ubiquitin ligase complex, FBXO30 variant
Complex Portal accession: CPX-7968
Also called: SCF-FBXO30 complex; CRL1-FBXO30 complex; SCF-FBX30 complex

E3 ubiquitin ligase which catalyzes the transfer of ubiquitin from an E2 enzyme to a substrate bound to a substrate receptor by promoting the formation of an isopeptide bond between the Ub carboxy-terminus and specific lysine side chains on the substrate. SCF-FBXO30 target proteins include the master transcriptional regulator of the adaptive response to hypoxia HIF1A (Q16665).

Properties: The cullin protein (CUL1) acts as an assembly factor that provides a scaffold for assembly of a RING box-domain protein (RBX1), the adaptor protein (SKP1) and a substrate receptor. CUL1 consists of an N-terminal helical region that adopts a long stalk-like structure and binds the SKP1-F box protein, and a C-terminal globular domain that binds RBX1. CUL1 binds the SKP1-F box protein complex through the N-terminal portion of its first cullin repeat interacting with both SKP1 and the F-box motif

Gene Ontology: SCF ubiquitin ligase complex (GO:0019005); SCF-dependent proteasomal ubiquitin-dependent protein catabolic process (GO:0031146); ubiquitin binding (GO:0043130); ubiquitin protein ligase activity (GO:0061630)